Glycan: Ap9-Cer
KEGG glycan G02751
Also called: (Gal)2 (GalNAc)3 (Glc)1 (GlcNAc)2 (Man)1 (Cer)1

[Properties]
* Mass: 1664.5 (Cer)
* Composition: (Gal)2 (GalNAc)3 (Glc)1 (GlcNAc)2 (Man)1 (Cer)1

[Cross-references]
* CCSD
* GlyTouCan: G55908IH
* JCGGDB: JCGG-STR027409
* LipidBank: GSG2024
